A KEGG ortholog group

Diseases
  Recurrent metabolic crises with variable encephalomyopathic features (H02701)

Functional classification
  KEGG Orthology (KO) > Brite Hierarchies > Protein families: genetic information processing > Mitochondrial biogenesis
  Mitochondrial biogenesis > Mitochondrial quality control factors > Regulator of mitochondrial biogenesis > Other regulator of mitochondrial biogenesis

This ortholog is transport and Golgi organization protein 2.
KEGG ortholog K28098
Symbol: TANGO2

Genes in model organisms
  Homo sapiens (human): TANGO2
  Mus musculus (house mouse): Tango2
  Drosophila melanogaster (fruit fly): Tango2
  Caenorhabditis elegans (nematode): hrg-9, hrg-10
  Saccharomyces cerevisiae (budding yeast): YGR127W
  Arabidopsis thaliana (thale cress): AT1G20680, AT1G20730, AT1G20740, AT4G38260
  Rattus norvegicus (rat): Tango2
  Danio rerio (zebrafish): tango2
  Oryza sativa japonica (Japanese rice): 4336675, 4346725

Cross-references
  COG: COG3332

References
  Halford S et al. Isolation of a gene expressed during early embryogenesis from the region of 22q11 commonly deleted in DiGeorge syndrome. Hum Mol Genet 2:1577-82 (1993) PMID:8268909
